SynGO synapse annotation of Sparcl1
Organism: Rattus norvegicus
Type: Gene Ontology causal activity model
Rationale: This study shows that the hevin protein produced by astrocytes is found in the synaptic cleft in the adult rat cerebal cortex. 8/8/2017 Pim - SPRL1_RAT, Hevin, SPARC-like 1, MAST 9 is a known component of the ECM.. Experimental description: "Electron microscopic immunocytochemistry was performed on the adult rat cerebral cortex." Figure legend, P. 173
Gene products: Sparcl1

Annotated activities:
1. activity of Sparcl1 [electron microscopy, immunodetection assay: PMID 17151913]
   occurs in: extracellular matrix of synaptic cleft (part of glutamatergic synapse (part of cerebral cortex)) [PMID 17151913]